Ketoprofen
KEGG compound C01716

## Properties
- Formula: C16H14O3
- Exact mass: 254.0943
- Mol weight: 254.28

## Comment
- Same as: D00132

## Cross-references
- CAS: 22071-15-4
- PubChem: 4853
- ChEBI: 6128
- J-GLOBAL: J3.468A
